Organism: Homo sapiens

Regulation collected from pathway and interaction resources:
PLK2 (Serine/threonine-protein kinase PLK2) activates [this gene product] [SIGNOR; PMID 21382555]
Signalling regulators without a cited paper, each activates [this gene product]: RAPGEF1 [Wang]
CEBPA (CCAAT/enhancer-binding protein alpha) induces transcription of [this gene product] [ExTRI, NTNU.Curated, PAZAR, DoRothEA confidence D; PMID 12477864]
Binding partners, no direction known: LRP1B [HINT, HPRD; PMID 11384978, 33961781]; POLA2 [HPRD, SPIKE; PMID 16169070]; PPM1G [HPRD, SPIKE; PMID 16169070]; RANBP2 [SPIKE; PMID 20936779]; RTN4 [HPRD, SPIKE; PMID 16169070]

Intercellular roles and location: adhesion, cell adhesion, cell surface, cell surface ligand, extracellular, intracellular, plasma membrane

Target: LRPAP1
Identifier: P30533
Protein name: Alpha-2-macroglobulin receptor-associated protein